MNXR129933: reaction in the MetaNetX namespace

Reaction: SSKQ-N-(2,4-dinitrophenyl)ethylenediamine (MNXM162280) + 2-Aminobenzoyl-FLR (MNXM165715) = 2-Aminobenzoyl-FLRSSKQ-N-(2,4-dinitrophenyl)ethylenediamine (MNXM165716) + H2O (WATER)
Not balanced or not checked.
EC numbers: 3.4.21

The same reaction in each source database:
- SABIO-RK 10668: H2O + 2-Aminobenzoyl-FLRSSKQ-N-(2,4-dinitrophenyl)ethylenediamine = SSKQ-N-(2,4-dinitrophenyl)ethylenediamine + 2-Aminobenzoyl-FLR
